Purine metabolsm in Acetobacter tropicalis
Subsystem of Ankrah2021 - Genome scale metabolic model of Drosophila gut microbe Acetobacter tropicalis (BioModels MODEL2002040004), a genome-scale metabolic model of Acetobacter tropicalis. It holds 1 reaction and 1 gene.

1. Adenine phosphoribosyltransferase, EC 2.4.2.7
   Adenine + 5-Phospho-alpha-D-ribose 1-diphosphate => AMP + Diphosphate  (cytoplasm)
   Genes: AtDm6_2220